Thiazolidinediones
Rattus, Comparative Toxicogenomics Database, MeSH D045162

Thiazolidinediones results in increased expression of mRNA:
- UCP2 (PMID 12588051)

Interactions in context:
- 2-(2-amino-3-methoxyphenyl)-4H-1-benzopyran-4-one inhibits the reaction [Thiazolidinediones results in increased expression of UCP2 mRNA] (PMID 12588051)
- bisphenol A diglycidyl ether inhibits the reaction [Thiazolidinediones results in increased expression of UCP2 mRNA] (PMID 12588051)
- Cycloheximide inhibits the reaction [Thiazolidinediones results in increased expression of UCP2 mRNA] (PMID 12588051)
- U 0126 inhibits the reaction [Thiazolidinediones results in increased expression of UCP2 mRNA] (PMID 12588051)
